Curated chemical-gene interactions, Comparative Toxicogenomics Database
Organism: organism not stated

Interactions in context:
- [TNF protein co-treated with the compound] results in increased secretion of IL1B protein modified form (PMID 17404311)
- MYD88 protein affects the reaction [[TNF protein co-treated with the compound] results in increased secretion of IL6 protein] (PMID 17404311)
- [TNF protein co-treated with the compound] results in increased secretion of IL6 protein (PMID 17404311)

Compound: aluminum phosphate (MeSH C012714)
